MNXR104996: Tyramine:oxygen oxidoreductase(deaminating)(flavin-containing) (cytosol)

Reaction: (4-hydroxyphenyl)acetaldehyde + NH4(+) + H2O2 = tyramine + O2 + H2O
Mass and charge balanced.
Compounds:
- (4-hydroxyphenyl)acetaldehyde (MNXM479; chebi:15621), C8H8O2, charge 0, SMILES O=CCC1=CC=C(O)C=C1
- NH4(+) (MNXM729302; chebi:28938), H4N, charge 1, SMILES [H][N+]([H])([H])[H]
- H2O2 (MNXM732620; chebi:16240), H2O2, charge 0, SMILES [H]OO[H]
- tyramine (MNXM603; chebi:327995), C8H12NO, charge 1, SMILES [NH3+]CCC1=CC=C(O)C=C1
- O2 (MNXM735438; chebi:15379), O2, charge 0, SMILES O=O
- H2O (WATER; mnx:WATER), H2O, charge 0, SMILES [H]O[H]
EC numbers: 1.4.3.-; 1.4.3.21 (primary-amine oxidase); 1.4.3.22 (diamine oxidase); 1.4.3.4 (monoamine oxidase); 1.4.3.6 (Transferred entry: 1.4.3.21 and 1.4.3.22); 1.4.9.2 (aralkylamine dehydrogenase (azurin)); 1.4.99.4 (Transferred entry: 1.4.9.2)

The same reaction in each source database:
- BiGG TYROXDAc (Tyramine:oxygen oxidoreductase(deaminating)(flavin-containing) (cytosol)): Hydrogen peroxide + Ammonium + 4-Hydroxyphenylacetaldehyde = H2O H2O + O2 O2 + Tyramine
- BiGG TYROXDApp (Tyramine:oxygen oxidoreductase(deaminating)(flavin-containing) (periplasm)): 4-Hydroxyphenylacetaldehyde + Hydrogen peroxide + Ammonium = H2O H2O + O2 O2 + Tyramine
- KEGG R02382 (tyramine:oxygen oxidoreductase(deaminating)(flavin-containing)): Tyramine + H2O + Oxygen <=> 4-Hydroxyphenylacetaldehyde + Ammonia + Hydrogen peroxide
- MetaCyc RXN-5821: tyramine + dioxygen + H2O => (4-hydroxyphenyl)acetaldehyde + ammonium + hydrogen peroxide
- Rhea 30591: tyramine + O2 + H2O = (4-hydroxyphenyl)acetaldehyde + H2O2 + NH4(+)
- SABIO-RK 2326: H2O + O2 + Tyramine = NH3 + H2O2 + 4-Hydroxyphenylacetaldehyde
- ModelSEED rxn01715 (Tyramine:oxygen oxidoreductase(deaminating)(flavin-containing); R02382): H2O + O2 + Tyramine = NH3 + H2O2 + 4-Hydroxyphenylacetaldehyde
- ModelSEED rxn29967 (Tyramine:oxygen oxidoreductase(deaminating)(flavin-containing) (periplasm); TYROXDApp; Tyramine:oxygen oxidoreductase(deaminating)(flavin-containing)): H2O + O2 + Tyramine = NH3 + H2O2 + 4-Hydroxyphenylacetaldehyde
- VMH TYROXDAc: Water + O2 + Tyramine => Hydrogen peroxide + Ammonium + (4-hydroxyphenyl)acetaldehyde
